Pathway: phospholipid metabolism
Organism: Desulforamulus reducens (strain ATCC BAA-1160 / DSM 100696 / MI-1) (Desulfotomaculum reducens)

Class: Lipid metabolism

Member: Phosphate acyltransferase, gene plsX (Dred_2076), UniProt A4J690, EC 2.3.1.274
  a fatty acyl-[ACP] + phosphate = an acyl phosphate + holo-[ACP] [RHEA:42292]
  Location: Cytoplasm
  Evidence for the pathway: by sequence model
Member: Glycerol-3-phosphate acyltransferase, gene plsY (Dred_1161), UniProt A4J3P2, EC 2.3.1.275
  an acyl phosphate + sn-glycerol 3-phosphate = a 1-acyl-sn-glycero-3-phosphate + phosphate [RHEA:34075]
  Location: Cell membrane; Multi-pass membrane protein
  Function: Catalyzes the transfer of an acyl group from acyl-phosphate (acyl-PO(4)) to glycerol-3-phosphate (G3P) to form lysophosphatidic acid (LPA). This enzyme utilizes acyl-phosphate as fatty acyl donor, but not acyl-CoA or acyl-ACP.
  Evidence for the pathway: by sequence model
